Candidate Homo sapiens genes, from OCR of the figure and alias matching: CD4, HLA-DRB5, B2M, WNK1, CTNNB1, TAP2, TAP1, AXIN1, BAX, CASP8, APC, RNF43, CASP3, CASP7, CTBP2, CHD8, PTEN, PIK3CA

Caption: Mutation frequency of selected pathways. For each gene that belongs to a specific biological pathway, the mutation frequency is indicated in a grey square. Ag, Antigen; MAPK, Mitogen Activated Protein Kinases.
Paper: Identification of Positively and Negatively Selected Driver Gene Mutations Associated With Colorectal Cancer With Microsatellite Instability. Vincent Jonchere, et al. Cell Mol Gastroenterol Hepatol. 2018;6(3):277-300. PMC6089198, F8
Pathway figure: Mutation frequency of selected pathways
